RIB5 (SGD:S000000460)
GO-CAM causal activity model. Organism: Saccharomyces cerevisiae S288C.

Annotated activities:
- RIB5 acts in riboflavin biosynthetic process [mutant phenotype: PMID 7814407]
- RIB5 has riboflavin synthase activity [direct assay: PMID 7814407]